NOL6 (Homo sapiens): relations recorded in Comparative Toxicogenomics Database
This database curates links between chemicals and genes. Its gene-to-gene pairs are inferred by rule, often only because both genes are linked to the same chemical, so the cited papers may not show a direct effect.

NOL6 has its expression controlled by FGF2 [PMID 37664457]; INS [PMID 28628672].
NOL6 has its state changed by OGA.
NOL6 is affected by 17beta-estradiol [PMID 23019147, 31614463]; 2-methylcholine [PMID 21179406]; 2-palmitoylglycerol [PMID 37199045]; 3-isobutyl-1-methyl-7H-xanthine [PMID 28628672]; 4,4'-sulfonyldiphenol [PMID 31945527]; Arsenic Trioxide [PMID 20458559]; N(alpha)-methyl-L-tryptophan [PMID 31054353]; acrolein [PMID 32699268]; alpha-pinene [PMID 32699268]; amiodarone [PMID 19774075]; atrazine [PMID 22378314]; bisphenol A [PMID 25181051, 29275510, 29718440, 37567409]; bisphenol F [PMID 28628672]; cisplatin [PMID 27594783]; cobalt dichloride [PMID 19320972]; dexamethasone [PMID 28628672]; dicrotophos [PMID 28302478]; enzyme inhibitor [PMID 23301498]; ethyl methanesulfonate [PMID 23649840]; genistein [PMID 23019147]; indometacin [PMID 28628672]; isobutanol [PMID 29432896]; ivermectin [PMID 32959892]; methyl methanesulfonate [PMID 23649840]; methylarsonous acid [PMID 23487506].
NOL6 is affected by nickel atom [PMID 24768652, 25583101]; ozone [PMID 32699268]; perfluorononanoic acid [PMID 25812627, 32588087]; perfluorooctane-1-sulfonic acid [PMID 25812627, 37528559]; perfluorooctanoic acid [PMID 25812627]; ribonucleotide; silicon dioxide [PMID 34973136]; sodium arsenite [PMID 34032870]; temozolomide [PMID 31758290]; urethane [PMID 28818685]; valproic acid [PMID 23179753]; volatile organic compound [PMID 32699268].